two-component response regulator PilR (pilR, PA4547)

Organism: Pseudomonas aeruginosa PAO1
Location: Cytoplasmic
General function: regulation of cell projection assembly, regulation of transcription, DNA-templated, phosphorelay signal transduction system
Specific function: phosphorelay response regulator activity, ATP binding, transcription factor binding, sequence-specific DNA binding, DNA binding

Gene Ontology:
Function: phosphorelay response regulator activity; ATP binding; transcription factor binding; sequence-specific DNA binding; DNA binding
Process: regulation of cell projection assembly; regulation of transcription, DNA-templated; phosphorelay signal transduction system